# MME (membrane metalloendopeptidase)

Organism: Homo sapiens
Source: PhosphoSitePlus regulatory sites

Modified sites with a known effect (1):
- S6 phosphorylation: __MGKSEsQMDITDI | function: protein stabilization; molecular association, regulation; intracellular localization; phosphorylation | protein binding: PTEN (disrupted) | note: regulates cell surface neprilysin localization and A? stability; phosphorylation of this site (MME S6D mutant) increases insulin/IGF-1 stimulated activation of Akt | PMID 20957047; 22767595

Protein type: EC 3.4.24.11; Membrane protein, integral; Protease
UniProt: P08473
